Curated chemical-gene interactions, Comparative Toxicogenomics Database
Organism: Mus musculus

The compound results in decreased activity of protein:
- Cxcr2 (PMID 27678262)

Interactions in context:
- the compound inhibits the reaction [AGT protein modified form results in increased expression of ACTA2 mRNA] (PMID 27678262)
- the compound inhibits the reaction [AGT protein modified form results in increased expression of CD68 mRNA] (PMID 27678262)
- the compound inhibits the reaction [AGT protein modified form results in increased expression of COL1A1 mRNA] (PMID 27678262)
- the compound inhibits the reaction [AGT protein modified form results in increased expression of COL3A1 mRNA] (PMID 27678262)
- the compound inhibits the reaction [AGT protein modified form results in increased expression of CYBA mRNA] (PMID 27678262)
- the compound inhibits the reaction [AGT protein modified form results in increased expression of CYBB mRNA] (PMID 27678262)
- the compound inhibits the reaction [AGT protein modified form results in increased expression of IL1B mRNA] (PMID 27678262)
- the compound inhibits the reaction [AGT protein modified form results in increased expression of IL6 mRNA] (PMID 27678262)
- the compound inhibits the reaction [AGT protein modified form results in increased expression of NOX1 mRNA] (PMID 27678262)
- the compound inhibits the reaction [AGT protein modified form results in increased expression of NOX4 mRNA] (PMID 27678262)
- the compound inhibits the reaction [AGT protein modified form results in increased expression of PTGS2 mRNA] (PMID 27678262)
- the compound inhibits the reaction [AGT protein modified form results in increased expression of TNF mRNA] (PMID 27678262)
- the compound inhibits the reaction [AGT protein modified form results in increased expression of VCAM1 mRNA] (PMID 27678262)

Effects on cell and tissue processes:
- the compound inhibits the reaction [AGT protein modified form results in increased positive regulation of macrophage chemotaxis], in Aorta (PMID 27678262)
- the compound inhibits the reaction [AGT protein modified form results in increased positive regulation of monocyte extravasation], in Aorta (PMID 27678262)
- the compound inhibits the reaction [[AGT protein modified form results in increased positive regulation of NAD(P)H oxidase activity] which results in increased chemical synthesis of Superoxides], in Aorta (PMID 27678262)
- the compound inhibits the reaction [AGT protein modified form results in increased positive regulation of superoxide anion generation], in Aorta (PMID 27678262)
- the compound inhibits the reaction [AGT protein modified form results in increased positive regulation of T cell chemotaxis], in Aorta (PMID 27678262)

Compound: 1-(2-bromophenyl)-3-(7-cyano-3H-benzotriazol-4-yl)urea (MeSH C549500)
